INMAZEB Action Pathway (SMP0125974, PW127547)

Organism: Homo sapiens
Category: Metabolite Pathway / Drug Action

Summary
Atoltivimab (REGN 3470), Odesivimab (REGN 3471), and Maftivimab are monoclonal antibody (mAb) and part of the product, INMAZEB, containing three monoclonal IgG1K antibodies directed against the GP1 and GP2 glycoprotein of Zaire ebolavirus. INMAZEB, formally known as REGN-EB3, is a combination of Atoltivimab, Odesivimab, and Maftivimab in equimolar proportions. Each of them bind to a distinct portion of the GP1,2 glycoprotein and protect against ebola virus infection.It has not been established as efficacious for an other species within the Ebolavirus or Marburgvirua genera. INMAZEB is produced by Regeneron Pharmaceuticals and was granted FDA approval on October 14, 2020. Ebola virus (Zaire ebolavirus) has been responsible for at least 17 known outbreaks with an average fatality rate of 43.92%. Immune therapy using monoclonal antibodies (mAbs) is used to combat infectious diseases due to its rapid development, low toxicity, and high specificity. Ebola virus particles expose the glycoprotein, which is comprised of a trimer of GP1, and GP2 subunit heterodimers, connected by a disulfide bond, on their surface. Atoltivimab inhibits a distinct portion of the Zaire ebolavirus envelope glycoprotein. This blocks viral endocytosis and infection of the host cells. Atoltivimab exhibits strong (<90%) neutralization of chimeric lentiviral particles expressing Ebola virus.

Compounds and other labels in the diagram
Glycoprotein; Magnesium; Protein; Ribosome

References
PMID 32080199, PMID 29860496, PMID 30333617, PMID 29126136